Reaction: GDP (MNXM1103285) + a beta-D-galactosyl-(1->3)-[alpha-L-fucosyl-(1->4)]-N-acetyl-beta-D-glucosaminyl derivative (MNXM737366) = GDP-L-fucose (MNXM1364175) + a beta-D-galactosyl-(1->3)-N-acetyl-beta-D-glucosaminyl derivative (MNXM730683)
Not balanced or not checked.

The same reaction in each source database:
- ModelSEED: 1,3-beta-D-Galactosyl-N-acetyl-D-glucosaminyl-R + GUANOSINE_DIPHOSPHATE_FUCOSE = GDP + 1,3-beta-D-Galactosyl-(alpha-1,4-L-fucosyl)-N-acetyl-D-glucosaminyl- R

Names: (Lea)-dependent (alpha-3/4)-fucosyltransferase; 2.4.1.65-RXN.c; 3-alpha-galactosyl-N-acetylglucosaminide 4-alpha-L-fucosyltransferase; 3-galactosyl-N-acetylglucosaminide 4-alpha-L-fucosyltransferase; FucT-II; GDP-L-fucose:3-beta-D-galactosyl-N-acetyl-D-glucosaminyl-R 4I-alpha-L-fucosyltransferase; GDP-beta-L-fucose:3-beta-D-galactosyl-N-acetyl-D-glucosaminyl-R 4I-alpha-L-fucosyltransferase; GDP-beta-L-fucose:beta-D-galactosyl-(1->3)-N-acetyl-D-glucosaminyl-R 4I-alpha-L-fucosyltransferase; Lewis alpha-(1->3/4)-fucosyltransferase; Lewis blood group alpha-(1->3/4)-fucosyltransferase; Lewis(Le) blood group gene-dependent alpha-(1->3/4)-L-fucosyltransferase; alpha(1,3/1,4) fucosyltransferase III; alpha-(1->4)-L-fucosyltransferase; alpha-4-L-fucosyltransferase; beta-acetylglucosaminylsaccharide fucosyltransferase; blood group Lewis alpha-4-fucosyltransferase; blood-group substance Lea-dependent fucosyltransferase; guanosine diphosphofucose-beta-acetylglucosaminylsaccharide 4-alpha-L-fucosyltransferase; guanosine diphosphofucose-glycoprotein 4-alpha-L-fucosyltransferase; guanosine diphosphofucose-glycoprotein 4-alpha-fucosyltransferase
EC numbers: 2.4.1.65 (3-galactosyl-N-acetylglucosaminide 4-alpha-L-fucosyltransferase)
Source identifiers: ModelSEED rxn17610
MetaNetX MNXR197924
